EC 2.4.1.187: N-acetylglucosaminyldiphosphoundecaprenol N-acetyl-beta-D-mannosaminyltransferase

Reaction catalysed:
- UDP-N-acetyl-alpha-D-mannosamine + N-acetyl-alpha-D-glucosaminyl-di-trans,octa-cis-undecaprenyl diphosphate = N-acetyl-beta-D-mannosaminyl-(1->4)-N-acetyl-alpha-D-glucosaminyl di-trans,octa-cis-undecaprenyl diphosphate + UDP + H(+)
Comments:
- Involved in the biosynthesis of teichoic acid linkage units in bacterial cell walls.
Class: Transferases (EC 2.-.-.-) > Glycosyltransferases (EC 2.4.-.-) > Hexosyltransferases (EC 2.4.1.-)
Rhea reactions: UDP-N-acetyl-alpha-D-mannosamine + N-acetyl-alpha-D-glucosaminyl-di-trans,octa-cis-undecaprenyl diphosphate = N-acetyl-beta-D-mannosaminyl-(1->4)-N-acetyl-alpha-D-glucosaminyl di-trans,octa-cis-undecaprenyl diphosphate + UDP + H(+) (RHEA:16053)
Pathways recorded on its proteins:
- Cell wall biogenesis; poly(ribitol phosphate) teichoic acid biosynthesis (9)
- Cell wall biogenesis; poly(glycerol phosphate) teichoic acid biosynthesis (1)

Swiss-Prot proteins (10 in 10 organisms):
- Bacillus spizizenii (strain ATCC 23059 / NRRL B-14472 / W23) (Bacillus subtilis subsp. spizizenii): tarA (Q8RKI7)
- Bacillus subtilis (strain 168): tagA (P27620)
- Staphylococcus aureus: tarA (Q9LC45)
- Staphylococcus aureus (strain COL): tarA (Q5HI32)
- Staphylococcus aureus (strain MRSA252): tarA (Q6GJ34)
- Staphylococcus aureus (strain MSSA476): tarA (Q6GBJ4)
- Staphylococcus aureus (strain MW2): tarA (Q8NXS7)
- Staphylococcus aureus (strain Mu50 / ATCC 700699): tarA (Q99VX9)
- Staphylococcus aureus (strain N315): tarA (Q7A714)
- Staphylococcus aureus (strain NCTC 8325 / PS 47): tarA (Q2G2L3)
